EC 1.12.1.5: hydrogen dehydrogenase [NAD(P)+] (BRENDA)
Synonyms: H-II, hydrogenase II, SHI
BRENDA pathways: hydrogen production
MetaCyc pathways: hydrogen oxidation II (aerobic, NAD); hydrogen oxidation III (anaerobic, NADP); hydrogen production II; hydrogen production IV

Ma, K.; Weiss, R.; Adams, M.W.W. Characterization of hydrogenase II from the hyperthermophilic archaeon Pyrococcus furiosus and assessment of its role in sulfur reduction (2000), J. Bacteriol., 182, 1864-1871.
Organisms: Pyrococcus furiosus
Protein: shyA (E7FHC4), shyD (E7FHF8), shyB (E7FHN9), shyC (E7FHW8) (shyA (E7FHC4): subunit alpha; shyD (E7FHF8): subunit delta; shyB (E7FHN9): subunit beta; shyC (E7FHW8): subunit gamma)
Substrates and products: H2 + NAD+ <=> H+ + NADH; H2 + NADP+ <=> H+ + NADPH; ferredoxin from Pyrococcus furiosus is not an efficient electron carrier
Cofactors: FAD (contains 0.83 FAD per mol enzyme); NADPH; [2Fe-2S]-center (contains 1 [2Fe-2S]-center); [4Fe-4S]-center (contains 2 [4Fe-4S]-centers)
Metals and ions: Fe2+ (contains 21 atoms iron per mol enzyme); Ni2+ (contains 0.9 atoms nickel per mol enzyme)
Localisation: cytoplasm
Subunits: heterotetramer (1 * 52000 + 1 * 39000 + 1 * 30000 + 1 * 24000, SDS-PAGE)
Molecular weight: 24000 Da (1 * 52000 + 1 * 39000 + 1 * 30000 + 1 * 24000, SDS-PAGE); 30000 Da (1 * 52000 + 1 * 39000 + 1 * 30000 + 1 * 24000, SDS-PAGE); 39000 Da (1 * 52000 + 1 * 39000 + 1 * 30000 + 1 * 24000, SDS-PAGE); 52000 Da (1 * 52000 + 1 * 39000 + 1 * 30000 + 1 * 24000, SDS-PAGE); 320000 Da (gel filtration)
Purification: DEAE column chromatography, hydroxyapatite column chromatography, phenyl Sepharose column chromatography, and Superdex 200 gel filtration
Names used: H-II; hydrogenase II

Chandrayan, S.K.; McTernan, P.M.; Hopkins, R.C.; Sun, J.; Jenney, F.E.; Adams, M.W. Engineering hyperthermophilic archaeon Pyrococcus furiosus to overproduce its cytoplasmic [NiFe]-hydrogenase (2012), J. Biol. Chem., 287, 3257-3264.
Organisms: Pyrococcus furiosus, Pyrococcus furiosus COM1
Substrates and products: H+ + NADPH <=> H2 + NADP+ [Pyrococcus furiosus, Pyrococcus furiosus COM1]; H+ + reduced methyl viologen -> H2 + oxidized methyl viologen [Pyrococcus furiosus, Pyrococcus furiosus COM1]
Cofactors: flavin [Pyrococcus furiosus]; NADPH (dependent on) [Pyrococcus furiosus]; [2Fe-2S]-center (contains 1 [2Fe-2S] centre) [Pyrococcus furiosus]; [4Fe-4S]-center (contains 2 [4Fe-4S] centres) [Pyrococcus furiosus]
Metals and ions: Iron (contains 1 nickel-iron catalytic site and 6 iron-sulfur clusters, contains 23 iron atoms/heterotetramer) [Pyrococcus furiosus]
Specific activity: 1.23 µmol/min/mg (crude native enzyme, using methyl viologen as cosubstrate, at pH 8.4 and 80°C) [Pyrococcus furiosus]; 7.96 µmol/min/mg (crude recombinant enzyme, using methyl viologen as cosubstrate, at pH 8.4 and 80°C) [Pyrococcus furiosus]; 126 µmol/min/mg (recombinant enzyme after 24fold purification, using methyl viologen as cosubstrate, at pH 8.4 and 80°C) [Pyrococcus furiosus]
Localisation: cytoplasm [Pyrococcus furiosus]
Subunits: heterotetramer [Pyrococcus furiosus]
Thermal stability: 25-90 °C (the native enzyme shows half-lives of 14 h at 90°C under argon (H2 evolution), 21 h at 25°C under air (H2 evolution), and 10 h at 90°C under argon (H2 oxidation). The recombinant enzyme shows half-lives of 6 h at 90°C under argon (H2 evolution), 25 h at 25°C under air (H2 evolution), and 5 h at 90°C under argon (H2 oxidation)) [Pyrococcus furiosus]
Purification: Strep-tag II column chromatography [Pyrococcus furiosus]
Application: synthesis (the recombinant enzyme is efficient in vitro biohydrogen production) [Pyrococcus furiosus]
Names used: SHI [Pyrococcus furiosus]